Complex: Scrib-APC-beta-catenin complex
Species: Mus musculus
Database: CORUM
Functions: anisotropic cell growth; axis specification; cell-cell junction assembly; neuron differentiation; epithelial cell differentiation; morphogenesis of an epithelium; synapse assembly
Cell line: brain
Purification: anti bait coimmunoprecipitation
Reference: PMID 16611247

Subunits (3):
- Apc (APC, WNT signaling pathway regulator): Adenomatous polyposis coli protein 
- Ctnnb1 (catenin beta 1): Catenin beta-1
- Scrib (scribbled planar cell polarity): Protein scribble homolog
